CSNK1G2: innate immunity interactions
Curated in InnateDB. Organism: Homo sapiens.

CSNK1G2 interacts with PER1 (physical association). anti tag coimmunoprecipitation, kidney cell line, PMID 15917222
CSNK1G2 physically interacts with MTA1 (physical interaction; CSNK1G2 as enzyme). two hybrid, PMID 15077195; gst pull down, PMID 15077195; anti tag coimmunoprecipitation, epithelial cell, breast cancer cell line, PMID 15077195; pull down, PMID 15077195
Phosphorylation of MTA1 by CSNK1G2 (phosphorylation; CSNK1G2 as enzyme, MTA1 as enzyme target). protein kinase assay, PMID 15077195